Reaction: O2 + 2-Oxoglutarate + Dihydrokaempferol <-> H2O + CO2 + Succinate + Kaempferol (SABIO-RK)